# (8Z,11Z,14Z,17Z,20Z)-Hexacosapentaenoic acid
KEGG compound C21964
Also called: 8Z,11Z,14Z,17Z,20Z-Hexacosapentaenoic acid; (8Z,11Z,14Z,17Z,20Z)-Hexacosa-8,11,14,17,20-pentaenoic acid

Properties:
* Formula: C26H42O2
* Exact mass: 386.3185
* Mol weight: 386.61

Classification:
* Lipids > FA  Fatty acyls > FA01 Fatty Acids and Conjugates > FA0103 Unsaturated fatty acids > Polyunsaturated fatty acids

Cross-references:
* PubChem: 376218997
* LIPIDMAPS: LMFA01030845
